Regulon: LexA regulon
Organism: Citrobacter koseri ATCC BAA-895
Source: RegPrecise 3
Regulator type: Transcription factor
Regulation mode: repressor
Size: 22 genes in 21 operons
Method: comparative genomics reconstruction; positions are relative to the first gene's start codon
Biological process: SOS response
Effector: DNA damage
Regulator family: LexA
Regulator locus tag: CKO_03872
Regulog: LexA - Enterobacteriales

Regulated operons:
- rmuC. Site: AACTGGACGTTTATACAGCA at -60 (score 5.2). Genes: rmuC (CKO_00174): DNA recombination protein RmuC.
- uvrD. Site: TATTGTATATATACCCAGCT at -76 (score 5). Genes: uvrD (CKO_00155): ATP-dependent DNA helicase II.
- recA. Site: TACTGTATGACTGTACAGTA at -96 (score 5.5). Genes: recA (CKO_04050): Recombinase A.
- sulA. Site: TACTGTATATCCATACAGTA at -41 (score 6). Genes: sulA (CKO_02110): Cell division inhibitor sulA.
- dinB. Site: TACTGTATACTTAAACAGTA at -35 (score 5.8). Genes: dinB (CKO_02960): DNA polymerase IV (EC 2.7.7.7).
- lexA. Sites: AGCTGTATATACTCACAGCA at -47 (score 5); AACTGTATATACACCCAGGG at -26 (score 5.2). Genes: lexA (CKO_03872): LexA repressor.
- ftsK. Site: TCCTGTTAATCCATACAGCA at -39 (score 5). Genes: ftsK (CKO_02181): DNA translocase FtsK.
- ydjM. Sites: TACTGTATAAAAACCCTATA at -52 (score 4.4); TACTGTATGAATTGACAGTT at -34 (score 5.2). Genes: ydjM (CKO_01754): membrane-bound metal-dependent hydrolase.
- recN. Sites: TACTGTATAAAAAACCAGTT at -68 (score 5.6); TACTGTATGTAATCACAGTC at -46 (score 5.1); TCATGGTTTTTCATACAGGA at -28 (score 4.5). Genes: recN (CKO_03938): DNA repair protein RecN.
- uvrB. Site: CACTGTTTTTTCATCCAGTA at -93 (score 5.4). Genes: uvrB (CKO_02348): Excinuclease ABC subunit B.
- dinI. Site: AACTGTATAAATACACAGTA at -39 (score 5.9). Genes: dinI (CKO_02002): DNA damage-inducible protein.
- ruvA. Site: GGCTGGATATCTATCCAGCC at -70 (score 4.6). Genes: ruvA (CKO_01099): Holliday junction helicase subunit A.
- yebG. Site: TGCTGTACATAATTACAGGT at -38 (score 4.8). Genes: yebG (CKO_01118): SOS regulon DNA damage-inducible protein.
- ssb. Site: ACCTGAATGGATATACAGTA at -168 (score 5.3). Genes: ssb (CKO_03842): single-strand binding protein.
- dinG. Site: TAGTGGCTGTTTATACAGTA at -34 (score 4.8). Genes: dinG (CKO_02329): ATP-dependent helicase DinG/Rad3.
- CKO_04467. Site: TGCTGTTTTTATAAACAACG at -70 (score 4.7). Genes: CKO_04467: DNA glycosylase, G/U mismatch specific.
- dinI. Site: TACTGTATAaAaATACAGTA at -25 (score 6.1). Genes: dinI (CKO_01890): DNA damage-inducible protein.
- uvrA. Site: TACTGTATATCCATTCAGGT at -102 (score 5.3). Genes: uvrA (CKO_03843): excinuclease ABC subunit A.
- polB. Site: ACCTGTATAAAACCACAGCA at -73 (score 4.7). Genes: polB (CKO_03322): DNA polymerase II (EC 2.7.7.7).
- umuD-umuC. Site: TACTGTATATATAATCAGTA at -38 (score 5.9). Genes: umuD (CKO_01842): DNA polymerase V, subunit UmuD; umuC (CKO_01841): DNA polymerase V, subunit UmuC.
- sbmC. Site: TGCTGTGTTTATATACAGTA at -157 (score 5.7). Genes: sbmC (CKO_00775): DNA gyrase inhibitor.
